COX7A2: pathway-derived functional interactions
Reactome functional interaction network. Organism: Homo sapiens.

COX7A2 inhibits (-) and is acted on by [activation, inhibition] HIGD1C.
COX7A2 is acted on by [activation] HIGD1A, HIGD2A, RAB5IF.
COX7A2 is functionally linked, without direction, to [catalysis, inhibition] CYCS.
COX7A2 is functionally linked, without direction, to [same complex, same reaction, shared input] COX4I1, COX4I2, COX5A, COX6A1, COX6A2, COX6B1, COX6B2, COX6C, COX7B, COX7C, COX8A, COX8C, MT-CO1, MT-CO2, MT-CO3, NDUFA4.
COX7A2 is functionally linked, without direction, to [same complex, same reaction] COX5B.
COX7A2 is functionally linked, without direction, to [same reaction] COX7A1, COX7A2L.
COX7A2 is functionally linked, without direction, to [shared input] CMC1, COA1, COA3, COX14, SMIM20, SURF1.